Drug: Fipaxalparant (USAN/INN)
KEGG drug D12642

## Properties
  Formula: C27H27NO5
  Exact mass: 445.1889
  Mol weight: 445.51

## Efficacy
  Lysophosphatidic acid receptor 1 antagonist

## Targets
  LPAR1

## Pathways of the targets
  Phospholipase D signaling pathway (hsa04072)
  PI3K-Akt signaling pathway (hsa04151)
  Gap junction (hsa04540)

## Classification
  Target-based classification of drugs > G Protein-coupled receptors > Rhodopsin family > Lysophosphatidic acid > LPAR1

## Comment
  Treatment of systemic sclerosis

## Cross-references
  CAS: 1195941-38-8
  PubChem: 497621055
